Pathway figure: Signaling pathways activated in the unfolded protein response (UPR)
Paper: The Impacts of Unfolded Protein Response in the Retinal Cells During Diabetes: Possible Implications on Diabetic Retinopathy Development. Kaiser Alam, et al. Front Cell Neurosci. 2020;14:615125. PMC7886690, F1
Automatic matches of the figure's words to Homo sapiens gene names (unchecked): ATF6, TRAF2, ELF2, ATF4
Automatic matches of the figure's words to Mus musculus gene names (unchecked): Atf6, Traf2, Elf2, Atf4

Caption: Schematic representation of the signaling pathways activated in the unfolded protein response (UPR). Endoplasmic reticulum (ER) stress can trigger UPR that consists of at least three independent pathways identified by their transmembrane sensor proteins, namely, activating transcription factor 6 (ATF6), inositol requiring enzyme 1 (IRE1), and double-stranded RNA-activated protein kinase (PKR)-like ER kinase (PERK). Under normal conditions, these sensor proteins are inactive because of their association with an ER-resident chaperone protein, 78-kDa glucose-regulated protein (GRP78). However, in ER stress conditions, GRP78 preferentially binds to unfolded/misfolded proteins in the ER lumen leading to the release and activation of the sensor proteins that, in turn, induce their respective downstream signaling pathways. In the ATF6 pathway, GRP78-released ATF6 moves to the Golgi apparatus and is cleaved by both serine proteases and metalloproteases at S1 and S2 sites, respectively. Cleaved ATF6 acts as a transcription factor that binds to the promoters of UPR target genes, such as GRP78 and X-box binding protein 1 (XBP1), and upregulates their expression. In the IRE1 pathway, after its autophosphorylation and oligomerization, GRP78-released IRE1 processes the XBP1 mRNA to generate spliced XBP1 (XBP1s) that, in turn, induces UPR target genes to restore ER homeostasis. Additionally, activated IRE1 also induces the expression and secretion of inflammatory cytokines, such as tumor necrosis factor-α (TNF-α) and interleukin-1β (IL-1β), through the TNF receptor-associated factor 2–IκB kinase–c Jun N-terminal kinase (TRAF2–IKK–JNK) signaling axis. Under some circumstances, it can rapidly degrade some specific subset of mRNAs. In the PERK pathway, after its autophosphorylation and oligomerization, GRP78-released PERK globally attenuates mRNAs to protein translation by phosphorylating the α-subunit of translational initiation factor (eIF2) complex. Additionally, increased eIF2α phosphorylation also modulates the pro- and anti-apoptotic pathways by activating the alternative transcription factor 4-C/EBP homologous protein (ATF4–CHOP) signaling axis.
